Pyridoxine 5'-phosphate synthase (gene PDXJ, UniProt B9KCG6, HMDBP12989); also called PNP synthase

Organism: Campylobacter lari RM2100
EC: 2.6.99.2
Specific function: Catalyzes the complicated ring closure reaction between the two acyclic compounds 1-deoxy-D-xylulose-5-phosphate (DXP) and 3-amino-2-oxopropyl phosphate (1-amino-acetone-3-phosphate or AAP) to form pyridoxine 5'-phosphate (PNP) and inorganic phosphate.
Domains: PdxJ (PF03740)

Associated metabolites
D-Erythrose

Pathways
Biosynthesis of cofactors (map01240); pyridoxine 5'-phosphate biosynthesis; Vitamin B6 metabolism (map00750)

Gene Ontology
Biological process: pyridoxine biosynthetic process
Cellular component: cytoplasm
Molecular function: pyridoxine 5'-phosphate synthase activity

References
PMID 18713059